Participants:
- cyclic tetraadenylate [cyclic tetraadenylate(4−)]: CHEBI:142457; formula C40H44N20O24P4, charge -4; SMILES Nc1ncnc2c1ncn2[C@@H]1O[C@@H]2COP(=O)([O-])O[C@H]3[C@@H](O)[C@H](n4cnc5c(N)ncnc54)O[C@@H]3COP(=O)([O-])O[C@H]3[C@@H](O)[C@H](n4cnc5c(N)ncnc54)O[C@@H]3COP(=O)([O-])O[C@H]3[C@@H](O)[C@H](n4cnc5c(N)ncnc54)O[C@@H]3COP(=O)([O-])O[C@H]2[C@H]1O
- 2 x 5'-hydroxy-diadenylate 2',3'-cylic phosphate [5'-hydroxy-diadenylate with a cyclic 2',3' phosphate]: CHEBI:142458; formula C20H22N10O12P2, charge -2; SMILES Nc1ncnc2c1ncn2[C@@H]1O[C@H](CO)[C@@H](OP(=O)([O-])OC[C@H]2O[C@@H](n3cnc4c(N)ncnc43)[C@@H]3OP(=O)([O-])O[C@@H]32)[C@H]1O
Reaction SMILES (left to right): [H][C@@]12COP(=O)([O-])O[C@@]3([H])[C@@H](O)[C@]([H])(N4/C=N\C5=C4N=CN=C5N)O[C@]3([H])COP(=O)([O-])O[C@@]3([H])[C@@H](O)[C@]([H])(N4/C=N\C5=C4N=CN=C5N)O[C@]3([H])COP(=O)([O-])O[C@@]3([H])[C@@H](O)[C@]([H])(N4/C=N\C5=C4N=CN=C5N)O[C@]3([H])COP(=O)([O-])O[C@@]1([H])[C@@H](O)[C@]([H])(N1C=NC3=C1N=CN=C3N)O2>>NC1=NC=NC2=C1N=CN2[C@@H]1O[C@H](CO)[C@@H](OP(=O)([O-])OC[C@H]2O[C@@H](N3/C=N\C4=C3N=CN=C4N)[C@@H]3OP(=O)([O-])O[C@@H]32)[C@H]1O.NC1=NC=NC2=C1N=CN2[C@@H]1O[C@H](CO)[C@@H](OP(=O)([O-])OC[C@H]2O[C@@H](N3/C=N\C4=C3N=CN=C4N)[C@@H]3OP(=O)([O-])O[C@@H]32)[C@H]1O
Status: approved, chemically balanced.

Enzymes curated in Swiss-Prot (2 proteins, 1 organisms):
- Saccharolobus solfataricus (strain ATCC 35092 / DSM 1617 / JCM 11322 / P2) (Sulfolobus solfataricus): SSO2081, CRISPR system ring nuclease SSO2081 (Q7LYJ6; experimental; PMID:30232454); SSO1393, CRISPR system ring nuclease SSO1393 (Q97YD2; experimental; PMID:30232454)

Literature: PMID:30232454

These participants make up RHEA:58012: cyclic tetraadenylate = 2 5'-hydroxy-diadenylate 2',3'-cylic phosphate
